Tryptophan metabolism
Organism: Homo sapiens
Source: KEGG-PC, pathway

Members (28):
1. AANAT, ACAT1, ACMSD, AFMID, ALDH3A2, AOC1, AOX1, ASMT, CAT, CYP1A2, DDC, DLD, DLST, E9PCR7, E9PF18, ECHS1, GCDH, HAAO, IDO2, IL4I1, INMT, KMO, KYAT1, KYNU, Q14CC5, Q53YE7, TDO2, WARS2